dicyclanil
Mus musculus, Comparative Toxicogenomics Database, MeSH C121718

Dicyclanil results in increased expression of mRNA:
- Abca8b, Abcc5, Abce1, Abcg5, Acox1, Ahsg, Aldh1a1, Ang3, Apoc1, Arg1, Arid3b, Atp5f1b, B2m, Bace2, Bloc1s1, Cat, Cbln1, Cbr2, Ccng1, Cdkn2b, Chd1, Cldn3, Cldn4, Clec10a, Clec11a, Cox8a, Cpox, Cpt1b, Csrp1, Cx3cl1, Cyp1a1, Cyp1a2, Cyp2b10, Cyp2c29, Cyp2c37, CYP2C9, Cyp2f2, Cyp46a1, Decr2, Ephx1, Ephx2, Ercc5, Ext1, Fmo4, Foxd3, Ftl1, G6pc1, G6pdx, Gabarap, Gabrg3, Gabrr1, Gabrr2, Gcdh, Gpx1, Gpx4, Gsr, Gsta1, Gsta2, Gsta4, Gstm1, Gstm2, Gstm3, Gstm5, Gstm6, Hcn2, Hmox1, Hspa9, Hspd1, Hspe1, Hunk, Il1a, Insm2, Kcnd1, Kif21a, Klk11, Lag3, Ldb3, Lgals12, Llgl1, Mbtps1, Mgst1, Msc, Mt2, Myod1, Neurog1, Ninj1, Nos1, Pabpc1, Pacsin2, Pck1, Pcna, Pitx1, Por, Prkci, Prom1, Psme1, Psme3, Ptcra, Rab11b, Rgl2, Rnf14, Rpl28, Scd1, Selenow, Slc37a4, Snta1, Tpd52, Tpmt, Tpt1, Trp53, Tsc22d3, Txnrd1, Tyrobp, Ugt1a1, Ugt1a6a, Ugt2b5, Vax2, Vmn2r26 (PMID 15664270)

Dicyclanil results in decreased expression of mRNA:
- Abcc9, Bcl7c, Dedd, Klf12, Mup4, Parp1, Ssty1, Sts, Tap1, Tgfbi, Tmem59 (PMID 15664270)
- Ccnd1, Gadd45a (PMID 15664271)

Interactions in context:
- [dicyclanil co-treated with Diethylnitrosamine] results in increased expression of ARNT mRNA (PMID 19182440)
- Plant Extracts inhibits the reaction [[Diethylnitrosamine co-treated with dicyclanil] results in increased expression of ARNT mRNA] (PMID 19182440)
- [dicyclanil co-treated with Diethylnitrosamine] results in increased expression of CYP1A1 mRNA (PMID 17162532, 19182440, 20118626)
- [[dicyclanil co-treated with Diethylnitrosamine] results in increased expression of CYP1A1 mRNA] which results in increased abundance of Reactive Oxygen Species (PMID 19182440)
- Plant Extracts inhibits the reaction [[[dicyclanil co-treated with Diethylnitrosamine] results in increased expression of CYP1A1 mRNA] which results in increased abundance of Reactive Oxygen Species] (PMID 19182440)
- Plant Extracts inhibits the reaction [[Diethylnitrosamine co-treated with dicyclanil] results in increased expression of CYP1A1 mRNA] (PMID 19182440)
- [dicyclanil co-treated with Diethylnitrosamine] results in increased expression of CYP1A2 mRNA (PMID 20118626)
- [[dicyclanil co-treated with Diethylnitrosamine] results in increased expression of CYP1A2 mRNA] which results in increased abundance of Reactive Oxygen Species (PMID 20118626)
- [dicyclanil co-treated with Diethylnitrosamine] results in increased expression of GPX2 mRNA (PMID 19182440)
- Plant Extracts inhibits the reaction [[Diethylnitrosamine co-treated with dicyclanil] results in increased expression of GPX2 mRNA] (PMID 19182440)
- [dicyclanil co-treated with Diethylnitrosamine] results in increased expression of GSTM2 mRNA (PMID 19182440)
- Plant Extracts inhibits the reaction [[Diethylnitrosamine co-treated with dicyclanil] results in increased expression of GSTM2 mRNA] (PMID 19182440)
- [dicyclanil co-treated with Diethylnitrosamine] results in increased expression of HMOX1 mRNA (PMID 19182440)
- Plant Extracts inhibits the reaction [[Diethylnitrosamine co-treated with dicyclanil] results in increased expression of HMOX1 mRNA] (PMID 19182440)
- [dicyclanil co-treated with Diethylnitrosamine] results in increased expression of NFE2L2 mRNA (PMID 19182440)
- Plant Extracts inhibits the reaction [[Diethylnitrosamine co-treated with dicyclanil] results in increased expression of NFE2L2 mRNA] (PMID 19182440)
- [dicyclanil co-treated with Diethylnitrosamine] results in increased expression of OGG1 mRNA (PMID 20118626)
- [dicyclanil co-treated with Diethylnitrosamine] results in increased expression of PCNA protein (PMID 19182440)
- dicyclanil promotes the reaction [Diethylnitrosamine results in increased expression of PCNA protein] (PMID 20118626)
- Plant Extracts inhibits the reaction [[Diethylnitrosamine co-treated with dicyclanil] results in increased expression of PCNA protein] (PMID 19182440)
- [dicyclanil co-treated with Diethylnitrosamine] results in decreased expression of TNFSF10 mRNA (PMID 17162532)
- [dicyclanil co-treated with Diethylnitrosamine] results in increased expression of TXNRD1 mRNA (PMID 17162532)
